# Dihydrodipicolinate reductase (dapB, PA4759); also called DHPR

Organism: Pseudomonas aeruginosa PAO1
Location: Cytoplasm
General function: Involved in dihydrodipicolinate reductase activity
Specific function: 2,3,4,5-tetrahydrodipicolinate + NAD(P)(+) = 2,3-dihydrodipicolinate + NAD(P)H

## Reactions
(2S,4S)-4-hydroxy-2,3,4,5-tetrahydrodipicolinate + Hydrogen ion + NADPH + (2S,4S)-4-Hydroxy-2,3,4,5-tetrahydrodipicolinate => Water + NADP + (S)-2,3,4,5-tetrahydrodipicolinate

## Metabolites
(2S,4S)-4-Hydroxy-2,3,4,5-tetrahydrodipicolinate; (S)-2,3,4,5-tetrahydrodipicolinate; 2,3-Dihydrodipicolinic acid; Hydrogen ion; NAD; NADH; NADP; NADPH; Tetrahydrodipicolinate; Water

## Gene Ontology
Component: cell part; cytoplasm; intracellular part
Function: binding; catalytic activity; dihydrodipicolinate reductase activity; oxidoreductase activity; oxidoreductase activity, acting on the CH-CH group of donors; oxidoreductase activity, acting on the CH-CH group of donors, NAD or NADP as acceptor
Process: aspartate family amino acid metabolic process; cellular amino acid and derivative metabolic process; cellular amino acid metabolic process; cellular metabolic process; lysine biosynthetic process; lysine biosynthetic process via diaminopimelate; lysine metabolic process; metabolic process; oxidation reduction